Pathway: N-acetylmuramate degradation
Organism: Staphylococcus aureus (strain COL)

Class: Amino-sugar metabolism

Member: N-acetylmuramic acid 6-phosphate etherase, gene murQ (SACOL0177), UniProt Q5HJI1, EC 4.2.1.126
  N-acetyl-D-muramate 6-phosphate + H2O = N-acetyl-D-glucosamine 6-phosphate + (R)-lactate [RHEA:26410]
  Evidence for the pathway: by sequence model
